IFNLR1: pathway-derived functional interactions
Reactome functional interaction network. Organism: Homo sapiens.

- IFNLR1 is functionally linked, without direction, to [same complex, shared input] IFNL1, IFNL2, IFNL3, IL10RB, JAK1, STAT1, STAT2, STAT3, STAT4, TYK2.